Slc25a3: innate immunity interactions
Curated in InnateDB. Organism: Mus musculus.

Eed interacts with Slc25a3 (physical association). coimmunoprecipitation, stem cell, embryo, PMID 24457600; affinity chromatography technology, PMID 24457600